Pathway figure: Coupling of the IL-15R and NKG2D signaling components in NK cells
Paper: Regulation of immune cell function and differentiation by the NKG2D receptor. Biljana Zafirova, et al. Cell Mol Life Sci. 2011 Nov;68(21):3519-3529. PMC3192283, Fig. 1
Candidate Homo sapiens genes, from OCR of the figure and alias matching: TYROBP, IL2RG, KLRK1, HCST, IL2RB

Caption: Coupling of the IL-15R and NKG2D signaling components in NK cells. The figure roughly summarizes interactions between signaling components of the IL-15R and NKG2D, which was proposed by Horng et al. []. Jak3, as a part of canonical IL-15R signaling pathway, is essential for the phosphorylation of DAP10. Activated DAP10 recruits PI3K and Grb2, which control proliferation, survival, and cytotoxicity of NK cells. DAP10 also associates with IL-15Rβ and -γ chains
